MNXR168868: acyl-lipid omega-3 desaturase (cytochrome b5)

Reaction: 2 Fe(II)-[cytochrome b5] (MNXM1090125) + a (9Z,12Z)-octadecadienoyl-containing glycerolipid (MNXM162256) + O2 (MNXM735438) = 2 Fe(III)-[cytochrome b5] (MNXM1090126) + (9Z,12Z,15Z)-octadecatrienoyl-containing glycerolipid (MNXM15936) + 2 H2O (WATER)
Not balanced or not checked.
Compounds:
- Fe(II)-[cytochrome b5] (MNXM1090125; rheaG:10438)
- a (9Z,12Z)-octadecadienoyl-containing glycerolipid (MNXM162256; chebi:88351), C18H31O*, charge 0, SMILES [*]C(=O)CCCCCCC/C=C\C/C=C\CCCCC
- O2 (MNXM735438; chebi:15379), O2, charge 0, SMILES O=O
- Fe(III)-[cytochrome b5] (MNXM1090126; rheaG:10439)
- (9Z,12Z,15Z)-octadecatrienoyl-containing glycerolipid (MNXM15936; chebi:90078), C18H29O*, charge 0, SMILES [*]C(=O)CCCCCCC/C=C\C/C=C\C/C=C\CC
- H2O (WATER; mnx:WATER), H2O, charge 0, SMILES [H]O[H]
EC numbers: 1.14.19.25 (acyl-lipid omega-3 desaturase (cytochrome b5))

The same reaction in each source database:
- Rhea 46404: a (9Z,12Z)-octadecadienoyl-containing glycerolipid + 2 Fe(II)-[cytochrome b5] + O2 + 2 H(+) = (9Z,12Z,15Z)-octadecatrienoyl-containing glycerolipid + 2 Fe(III)-[cytochrome b5] + 2 H2O
